Pathway: D-galactose 6-phosphate degradation
Organism: Clostridium perfringens (strain 13 / Type A)

Class: Carbohydrate metabolism

Sub-pathway: D-tagatose 6-phosphate from D-galactose 6-phosphate
Step 1 of 1: Galactose-6-phosphate isomerase subunit LacA, gene lacA (CPE0326), UniProt Q8XNK7, EC 5.3.1.26
  aldehydo-D-galactose 6-phosphate = keto-D-tagatose 6-phosphate [RHEA:13033]
  Evidence for the pathway: by sequence model
Step 1 of 1: Galactose-6-phosphate isomerase subunit LacB, gene lacB (CPE0327), UniProt Q8XNK6, EC 5.3.1.26
  aldehydo-D-galactose 6-phosphate = keto-D-tagatose 6-phosphate [RHEA:13033]
  Evidence for the pathway: by sequence model
